Left side:
- menadiol: CHEBI:6746; formula C11H10O2, charge 0; SMILES Cc1cc(O)c2ccccc2c1O
- 2 x O2 [dioxygen]: CHEBI:15379; formula O2, charge 0; SMILES O=O
Right side:
- menadione: CHEBI:28869; formula C11H8O2, charge 0; SMILES CC1=CC(=O)c2ccccc2C1=O
- 2 x superoxide: CHEBI:18421; formula O2, charge -1; SMILES [O][O-]
- 2 x H(+) [hydron]: CHEBI:15378; formula H, charge 1; SMILES [H+]
Reaction SMILES (left to right): CC1=CC(O)=C2C=CC=CC2=C1O.O=O.O=O>>CC1=CC(=O)C2=C(C=CC=C2)C1=O.[O][O-].[O][O-].[H+].[H+]
Status: approved, chemically balanced.

Enzymes curated in Swiss-Prot (3 proteins, 3 organisms):
- Escherichia coli (strain K12): ygiN, Probable quinol monooxygenase YgiN (P0ADU2; experimental; PMID:15613473)
- Escherichia coli O157:H7: ygiN, Probable quinol monooxygenase YgiN (P0ADU3; by similarity)
- Shigella flexneri: ygiN, Probable quinol monooxygenase YgiN (P0ADU4; by similarity)

Literature: PMID:15613473

These participants make up RHEA:35611: menadiol + 2 O2 = menadione + 2 superoxide + 2 H(+)
Comment: Reaction catalyzed by quinol monooxygenase
